Organism: Homo sapiens
Source: GO Intercell, mainclass

Members (6950):
MET, METAP1, METAP1D, METAP2, METTL1, METTL13, METTL14, METTL15, METTL15P1, METTL16, METTL17, METTL18, METTL21A, METTL21C, METTL21EP, METTL22, METTL23, METTL24, METTL25, METTL25B, METTL2A, METTL2B, METTL3, METTL4, METTL5, METTL6, METTL8, METTL9, MEX3C, MFN1, MFN2, MFNG, MGAM, MGAM2, MGAT1, MGAT2, MGAT3, MGAT4A, MGAT4B, MGAT4C, MGAT4D, MGAT5, MGAT5B, MGLL, MGME1, MGMT, MGRN1, MGST1, MGST2, MGST3
MIB1, MIB2, MICAL1, MICAL2, MICAL3, MID1, MID1IP1, MID2, MIDN, MIER1, MIER2, MIER3, MIF, MINDY1, MINDY2, MINDY3, MINDY4, MINDY4B, MINK1, MINPP1, MIOX, MIPEP, MKNK1, MKNK2, MKRN1, MKRN2, MKRN3, MKRN4P, MLDHR, MLH1, MLH3, MLKL, MLST8, MLYCD, MMAA, MMAB, MMACHC, MMD, MMD2, MME, MMEL1, MMP1, MMP10, MMP11, MMP12, MMP13, MMP14, MMP15, MMP16, MMP17
MMP19, MMP2, MMP20, MMP21, MMP23B, MMP24, MMP25, MMP26, MMP27, MMP28, MMP3, MMP7, MMP8, MMP9, MMUT, MNAT1, MOB1A, MOB1B, MOB2, MOB3A, MOB3B, MOB3C, MOCOS, MOCS1, MOCS2, MOCS3, MOGAT1, MOGAT2, MOGAT3, MOGS, MOK, MON1A, MON2, MORC2, MORC3, MORC4, MOS, MOV10, MOV10L1, MOXD1, MOXD2P, MPG, MPI, MPND, MPO, MPP1, MPPE1, MPPED1, MPPED2, MPST
MRAS, MRE11, MRI1, MRLN, MRM1, MRM2, MRM3, MRNIP, MRPL44, MRPL58, MSH2, MSH3, MSH4, MSH5, MSH6, MSL2, MSMO1, MSRA, MSRB1, MSRB2, MSRB3, MST1, MST1L, MST1R, MSTN, MT-ATP6, MT-ATP8, MT-CO2, MT-CYB, MT-ND1, MT-ND4, MT-ND4L, MT-RNR1, MT3, MTA2, MTAP, MTARC1, MTARC2, MTCP1, MTFMT, MTG1, MTG2, MTHFD1, MTHFD1L, MTHFD2, MTHFD2L, MTHFR, MTHFS, MTIF2, MTM1
MTMR1, MTMR14, MTMR2, MTMR3, MTMR4, MTMR6, MTMR7, MTMR8, MTMR9, MTO1, MTOR, MTPAP, MTR, MTREX, MTRR, MTSS2, MUL1, MUS81, MUSK, MUTYH, MVD, MVK, MVP, MX1, MX2, MYCBP2, MYCNOS, MYD88, MYG1, MYH1, MYH10, MYH11, MYH13, MYH14, MYH15, MYH2, MYH3, MYH4, MYH6, MYH7, MYH7B, MYH8, MYH9, MYL6, MYLIP, MYLK, MYLK2, MYLK3, MYLK4, MYO10
MYO15A, MYO18A, MYO19, MYO1A, MYO1B, MYO1C, MYO1D, MYO1E, MYO1F, MYO1G, MYO1H, MYO3A, MYO3B, MYO5A, MYO5B, MYO5C, MYO6, MYO7A, MYO7B, MYO9A, MYO9B, MYORG, MYOZ1, MYRF, MYSM1, Mgu, N4BP1, N4BP2, NAA10, NAA11, NAA15, NAA16, NAA20, NAA25, NAA30, NAA40, NAA50, NAA60, NAA80, NAAA, NAALAD2, NAALADL1, NADK, NADK2, NADSYN1, NAE1, NAGA, NAGK, NAGLU, NAGPA
NAGS, NAIP, NAMPT, NANOS1, NANOS2, NANOS3, NANP, NANS, NAP1L2, NAPEPLD, NAPRT, NAPSA, NARS1, NARS2, NAT1, NAT10, NAT14, NAT16, NAT2, NAT8, NAT8B, NAT8L, NAT9, NAV2, NAV3, NAXD, NAXE, NBN, NCCRP1, NCEH1, NCF1, NCF1B, NCF1C, NCF2, NCF4, NCK1, NCKAP1L, NCOA1, NCOA3, NCOR2, NCS1, NCSTN, NDEL1, NDOR1, NDST1, NDST2, NDST3, NDST4, NDUFA13, NDUFA9
NDUFAF5, NDUFAF7, NDUFS1, NDUFS2, NDUFS3, NDUFS7, NDUFS8, NDUFV1, NDUFV2, NEDD4, NEDD4L, NEDD9, NEIL1, NEIL2, NEIL3, NEK1, NEK10, NEK11, NEK2, NEK3, NEK4, NEK5, NEK6, NEK7, NEK8, NEK9, NES, NET1, NEU1, NEU2, NEU3, NEU4, NEURL1, NEURL1B, NEURL2, NEURL3, NEURL4, NF1, NFS1, NFX1, NGB, NGEF, NGF, NGLY1, NHEJ1, NHERF1, NHERF4, NHLRC1, NHLRC3, NIM1K
NIPBL, NIT1, NIT2, NKIRAS1, NKIRAS2, NKTR, NKX3-1, NLK, NLN, NLRC4, NLRC5, NLRP1, NLRP10, NLRP11, NLRP12, NLRP3, NLRP7, NME1, NME2, NME2P1, NME3, NME4, NME5, NME6, NME7, NME8, NME9, NMNAT1, NMNAT2, NMNAT3, NMRK1, NMRK2, NMT1, NMT2, NNMT, NNT, NOB1, NOCT, NOD1, NOL3, NOL9, NOP2, NOS1, NOS1AP, NOS2, NOS3, NOSIP, NOTCH1, NOTUM, NOX1
NOX3, NOX4, NOX5, NOXA1, NOXO1, NOXRED1, NPEPL1, NPEPPS, NPEPPSL1, NPL, NPM1, NPPA, NPPB, NPPC, NPR1, NPR2, NPRL2, NPRL3, NQO1, NQO2, NRAS, NRBP1, NRBP2, NRDC, NRG1, NRG3, NRIP2, NRIP3, NRK, NRP1, NRP2, NSD1, NSD2, NSD3, NSDHL, NSF, NSMCE1, NSMCE2, NSUN2, NSUN3, NSUN4, NSUN5, NSUN5P1, NSUN5P2, NSUN6, NSUN7, NT5C, NT5C1A, NT5C1B, NT5C2
NT5C3A, NT5C3B, NT5DC1, NT5DC2, NT5DC3, NT5DC4, NT5E, NT5M, NTAN1, NTAQ1, NTHL1, NTMT1, NTMT2, NTPCR, NTRK1, NTRK2, NTRK3, NUAK1, NUAK2, NUCB1, NUCB2, NUDT1, NUDT10, NUDT11, NUDT12, NUDT13, NUDT14, NUDT15, NUDT16, NUDT16L1, NUDT17, NUDT18, NUDT19, NUDT2, NUDT22, NUDT3, NUDT4, NUDT4B, NUDT5, NUDT6, NUDT7, NUDT8, NUDT9, NUGGC, NUP98, NUPR1, NUS1, NVL, NXN, NYNRIN
O00370, OARD1, OAS1, OAS2, OAS3, OASL, OAT, OAZ1, OAZ2, OAZ3, OBI1, OBSCN, OC90, OCRL, ODAM, ODC1, OGA, OGDH, OGDHL, OGFOD1, OGFOD2, OGFOD3, OGG1, OGT, OLA1, OLAH, OMA1, OPA1, OPHN1, OPLAH, OPRPN, ORAI1, ORC1, OSGEP, OSGEPL1, OSGIN1, OSGIN2, OSTC, OTC, OTOG, OTOGL, OTUB1, OTUB2, OTUD1, OTUD3, OTUD4, OTUD5, OTUD6A, OTUD6B, OTUD7A
OTUD7B, OTULIN, OTULINL, OVCA2, OVCH1, OVCH2, OVGP1, OVOS1, OXA1L, OXCT1, OXCT2, OXNAD1, OXR1, OXSM, OXSR1, P2RY11, P2RY12, P3H1, P3H2, P3H3, P4HA1, P4HA2, P4HA3, P4HB, P4HTM, PAAT, PABIR1, PABIR2, PABIR3, PABPN1, PADI1, PADI2, PADI3, PADI4, PADI6, PAFAH1B2, PAFAH1B3, PAFAH2, PAH, PAICS, PAK1, PAK1IP1, PAK2, PAK3, PAK4, PAK5, PAK6, PALD1, PAM, PAN2
PAN3, PANK1, PANK2, PANK3, PANK4, PAOX, PAPLN, PAPOLA, PAPOLB, PAPOLG, PAPPA, PAPPA2, PAPSS1, PAPSS2, PAQR3, PARG, PARK7, PARL, PARN, PARP1, PARP10, PARP11, PARP12, PARP14, PARP15, PARP16, PARP2, PARP3, PARP4, PARP6, PARP8, PARP9, PARS2, PARVA, PASK, PBK, PBLD, PC, PCBD1, PCBD2, PCCA, PCCB, PCGF3, PCGF5, PCIF1, PCK1, PCK2, PCMT1, PCMTD1, PCMTD2
PCNA, PCOLCE, PCOLCE2, PCP2, PCSK1, PCSK1N, PCSK2, PCSK4, PCSK5, PCSK6, PCSK7, PCSK9, PCYOX1, PCYOX1L, PCYT1A, PCYT1B, PCYT2, PDC, PDCD10, PDCD4, PDCD5, PDE10A, PDE11A, PDE12, PDE1A, PDE1B, PDE1C, PDE2A, PDE3A, PDE3B, PDE4A, PDE4B, PDE4C, PDE4D, PDE5A, PDE6A, PDE6B, PDE6C, PDE6D, PDE6G, PDE6H, PDE7A, PDE7B, PDE8A, PDE8B, PDE9A, PDF, PDGFB, PDGFRA, PDGFRB
PDGFRL, PDHA1, PDHA2, PDHB, PDHX, PDIA2, PDIA3, PDIA4, PDIA5, PDIA6, PDIK1L, PDILT, PDK1, PDK2, PDK3, PDK4, PDP1, PDP2, PDPK1, PDPK2P, PDS5A, PDS5B, PDSS1, PDSS2, PDXDC1, PDXDC2P, PDXK, PDXP, PDZRN3, PEAK1, PEAK3, PEBP1, PECR, PEDS1, PELI1, PELI2, PELI3, PELO, PEMT, PEPD, PEX1, PEX10, PEX12, PEX2, PEX6, PFAS, PFKFB1, PFKFB2, PFKFB3, PFKFB4
PFKL, PFKM, PFKP, PFN2, PGA3, PGA4, PGA5, PGAM1, PGAM2, PGAM4, PGAM5, PGAP1, PGAP2, PGAP3, PGAP4, PGAP6, PGBD5, PGC, PGD, PGGHG, PGGT1B, PGK1, PGK2, PGLS, PGLYRP1, PGLYRP2, PGLYRP3, PGLYRP4, PGM1, PGM2, PGM2L1, PGM3, PGM5, PGP, PGPEP1, PGPEP1L, PGS1, PHACTR1, PHACTR2, PHACTR3, PHACTR4, PHEX, PHF10, PHF2, PHF7, PHF8, PHGDH, PHKA1, PHKA2, PHKG1
PHKG2, PHLPP1, PHLPP2, PHOSPHO1, PHOSPHO2, PHPT1, PHYH, PHYHD1, PHYKPL, PI15, PI16, PI3, PI4K2A, PI4K2B, PI4KA, PI4KAP2, PI4KB, PIAS1, PIAS2, PIAS3, PIAS4, PIBF1, PIDD1, PIF1, PIGA, PIGB, PIGC, PIGF, PIGG, PIGH, PIGK, PIGL, PIGM, PIGN, PIGO, PIGP, PIGQ, PIGU, PIGV, PIGW, PIGY, PIGZ, PIK3C2A, PIK3C2B, PIK3C2G, PIK3C3, PIK3CA, PIK3CB, PIK3CD, PIK3CG
PIK3IP1, PIK3R1, PIK3R2, PIK3R3, PIK3R4, PIK3R5, PIK3R6, PIKFYVE, PILRB, PIM1, PIM2, PIM3, PIN1, PIN4, PINK1, PINLYP, PINX1, PIP, PIP4K2A, PIP4K2B, PIP4K2C, PIP4P1, PIP4P2, PIP5K1A, PIP5K1B, PIP5K1C, PIP5KL1, PIPOX, PIPSL, PIR, PISD, PITPNM3, PITRM1, PIWIL1, PIWIL2, PIWIL3, PIWIL4, PJA1, PJA2, PKDCC, PKIA, PKIB, PKIG, PKLR, PKM, PKMYT1, PKN1, PKN2, PKN3, PLA1A
PLA2G10, PLA2G12A, PLA2G12B, PLA2G15, PLA2G1B, PLA2G2A, PLA2G2C, PLA2G2D, PLA2G2E, PLA2G2F, PLA2G3, PLA2G4A, PLA2G4B, PLA2G4C, PLA2G4D, PLA2G4E, PLA2G4F, PLA2G5, PLA2G6, PLA2G7, PLA2R1, PLAA, PLAAT1, PLAAT2, PLAAT3, PLAAT4, PLAAT5, PLAT, PLAU, PLB1, PLBD1, PLBD2, PLCB1, PLCB2, PLCB3, PLCB4, PLCD1, PLCD3, PLCD4, PLCE1, PLCG1, PLCG2, PLCH1, PLCH2, PLCL1, PLCL2, PLCXD1, PLCXD2, PLCXD3, PLCZ1
PLD1, PLD2, PLD3, PLD4, PLD5, PLD6, PLEK, PLEKHG1, PLEKHG2, PLEKHG3, PLEKHG4, PLEKHG4B, PLEKHG5, PLEKHG6, PLEKHG7, PLG, PLIN5, PLK1, PLK2, PLK3, PLK4, PLK5, PLN, PLOD1, PLOD2, PLOD3, PLPP1, PLPP2, PLPP3, PLPP4, PLPP5, PLPP6, PLPP7, PLPPR1, PLPPR2, PLPPR3, PLPPR4, PLPPR5, PLSCR1, PLXNB1, PLXNB2, PLXNB3, PM20D1, PM20D2, PML, PMM1, PMM2, PMPCA, PMPCB, PMS1
PMS2, PMS2P1, PMS2P11, PMS2P2, PMS2P3, PMS2P5, PMVK, PNCK, PNKD, PNKP, PNLDC1, PNLIP, PNLIPRP1, PNLIPRP2, PNLIPRP3, PNMT, PNP, PNPLA1, PNPLA2, PNPLA3, PNPLA4, PNPLA5, PNPLA6, PNPLA7, PNPLA8, PNPO, PNPT1, POFUT1, POFUT2, POGLUT1, POGLUT2, POGLUT3, POLA1, POLB, POLD1, POLD3, POLD4, POLE, POLE2, POLE3, POLE4, POLG, POLG2, POLH, POLI, POLK, POLL, POLM, POLN, POLQ
POLR1A, POLR1B, POLR1C, POLR1D, POLR1H, POLR2A, POLR2B, POLR2C, POLR2E, POLR2F, POLR2H, POLR2I, POLR2J, POLR2J2, POLR2J3, POLR2K, POLR2L, POLR3A, POLR3B, POLR3C, POLR3F, POLR3G, POLR3H, POLR3K, POLRMT, POMGNT1, POMGNT2, POMK, POMT1, POMT2, PON1, PON2, PON3, POP1, POP4, POP5, POP7, POPDC1, POR, PORCN, POT1, PP2D1, PPA1, PPA2, PPAT, PPCDC, PPCS, PPEF1, PPEF2, PPIA
PPIAL4A, PPIAL4C, PPIAL4D, PPIAL4E, PPIAL4F, PPIAL4G, PPIAL4H, PPIB, PPIC, PPID, PPIE, PPIF, PPIG, PPIH, PPIL1, PPIL2, PPIL3, PPIL4, PPIL6, PPIP5K1, PPIP5K2, PPM1A, PPM1B, PPM1D, PPM1E, PPM1F, PPM1G, PPM1H, PPM1J, PPM1K, PPM1L, PPM1M, PPM1N, PPME1, PPOX, PPP1CA, PPP1CB, PPP1CC, PPP1R10, PPP1R11, PPP1R12A, PPP1R12B, PPP1R12C, PPP1R14A, PPP1R14B, PPP1R14C, PPP1R14D, PPP1R15A, PPP1R15B, PPP1R16A
PPP1R16B, PPP1R17, PPP1R1A, PPP1R1B, PPP1R1C, PPP1R2, PPP1R26, PPP1R27, PPP1R2B, PPP1R2C, PPP1R2P1, PPP1R35, PPP1R36, PPP1R37, PPP1R3B, PPP1R3C, PPP1R3D, PPP1R3E, PPP1R3F, PPP1R7, PPP1R8, PPP1R9B, PPP2CA, PPP2CB, PPP2R1A, PPP2R1B, PPP2R2A, PPP2R2B, PPP2R2C, PPP2R2D, PPP2R3A, PPP2R3B, PPP2R5A, PPP2R5B, PPP2R5C, PPP2R5D, PPP2R5E, PPP3CA, PPP3CB, PPP3CC, PPP3R1, PPP3R2, PPP4C, PPP4R1, PPP4R2, PPP4R3A, PPP4R3B, PPP4R3C, PPP4R4, PPP5C
PPP6C, PPP6R1, PPP6R2, PPP6R3, PPT1, PPT2, PPTC7, PPWD1, PRAG1, PRCP, PRDM1, PRDM11, PRDM13, PRDM14, PRDM15, PRDM16, PRDM2, PRDM4, PRDM5, PRDM6, PRDM7, PRDM8, PRDM9, PRDX1, PRDX2, PRDX3, PRDX4, PRDX5, PRDX6, PREB, PRELID1, PREP, PREPL, PREX1, PREX2, PRIM1, PRIM2, PRIMPOL, PRKAA1, PRKAA2, PRKAB2, PRKACA, PRKACB, PRKACG, PRKAG1, PRKAG2, PRKAG3, PRKAR1A, PRKAR1B, PRKAR2A
PRKAR2B, PRKCA, PRKCB, PRKCD, PRKCE, PRKCG, PRKCH, PRKCI, PRKCQ, PRKCZ, PRKD1, PRKD2, PRKD3, PRKDC, PRKG1, PRKG2, PRKN, PRKRA, PRKRIP1, PRKX, PRKY, PRLR, PRMT1, PRMT2, PRMT3, PRMT5, PRMT6, PRMT7, PRMT8, PRMT9, PRNP, PROC, PROCA1, PRODH, PRODH2, PROM2, PRORP, PRORSD1P, PROS1, PROZ, PRP4K, PRPF19, PRPF8, PRPS1, PRPS1L1, PRPS2, PRPSAP1, PRPSAP2, PRRG1, PRRG2
PRRG3, PRRG4, PRSS1, PRSS12, PRSS16, PRSS2, PRSS21, PRSS22, PRSS23, PRSS27, PRSS29P, PRSS3, PRSS33, PRSS36, PRSS37, PRSS38, PRSS3P2, PRSS41, PRSS42P, PRSS45P, PRSS46P, PRSS47P, PRSS48, PRSS50, PRSS51, PRSS53, PRSS54, PRSS55, PRSS56, PRSS57, PRSS58, PRSS8, PRTFDC1, PRTN3, PRUNE1, PRUNE2, PRXL2B, PSAP, PSAT1, PSD, PSD2, PSD3, PSD4, PSEN1, PSEN2, PSENEN, PSKH1, PSKH2, PSMA6, PSMB10
PSMB11, PSMB5, PSMB6, PSMB7, PSMB8, PSMB9, PSMC1, PSMC2, PSMC3, PSMC3IP, PSMC4, PSMC5, PSMC6, PSMD1, PSMD10, PSMD14, PSMD2, PSMD3, PSMD7, PSME1, PSME2, PSME3, PSME4, PSMF1, PSPH, PSTK, PTAR1, PTDSS1, PTDSS2, PTEN, PTER, PTGDS, PTGES, PTGES2, PTGES3, PTGIR, PTGIS, PTGR1, PTGR2, PTGR3, PTGS1, PTGS2, PTK2, PTK2B, PTK6, PTK7, PTN, PTP4A1, PTP4A2, PTP4A3
PTPA, PTPDC1, PTPMT1, PTPN1, PTPN11, PTPN12, PTPN13, PTPN14, PTPN18, PTPN2, PTPN20, PTPN21, PTPN22, PTPN23, PTPN3, PTPN4, PTPN5, PTPN6, PTPN7, PTPN9, PTPRA, PTPRB, PTPRC, PTPRD, PTPRE, PTPRF, PTPRG, PTPRH, PTPRJ, PTPRK, PTPRM, PTPRN, PTPRN2, PTPRO, PTPRQ, PTPRR, PTPRS, PTPRT, PTPRU, PTPRZ1, PTRH1, PTRH2, PTRHD1, PTS, PTTG1, PUDP, PUM3, PUS1, PUS10, PUS3
PUS7, PUS7L, PUSL1, PXDN, PXDNL, PXK, PXYLP1, PYCARD, PYCR1, PYCR2, PYCR3, PYDC1, PYGB, PYGL, PYGM, PYGO2, PYROXD1, PYROXD2, PZP, Q3C1V9, Q59FN2, Q6ZN92, QARS1, QDPR, QNG1, QPCT, QPCTL, QPRT, QRSL1, QSOX1, QSOX2, QTRT1, QTRT2, R3HDML, RAB10, RAB11A, RAB11B, RAB11FIP2, RAB12, RAB13, RAB14, RAB15, RAB17, RAB18, RAB19, RAB1A, RAB1B, RAB1C, RAB20, RAB21
RAB22A, RAB23, RAB24, RAB25, RAB26, RAB27A, RAB27B, RAB28, RAB29, RAB2A, RAB2B, RAB30, RAB31, RAB32, RAB33A, RAB33B, RAB34, RAB35, RAB36, RAB37, RAB38, RAB39A, RAB39B, RAB3A, RAB3B, RAB3C, RAB3D, RAB3GAP1, RAB3GAP2, RAB3IL1, RAB3IP, RAB40A, RAB40AL, RAB40B, RAB40C, RAB41, RAB42, RAB43, RAB44, RAB4A, RAB4B, RAB5A, RAB5B, RAB5C, RAB6A, RAB6B, RAB6C, RAB6D, RAB7A, RAB7B
RAB8A, RAB8B, RAB9A, RAB9B, RABEP1, RABEP2, RABGAP1, RABGAP1L, RABGEF1, RABGGTA, RABGGTB, RABIF, RABL2A, RABL2B, RABL3, RAC1, RAC2, RAC3, RACGAP1, RACK1, RAD1, RAD17, RAD18, RAD50, RAD51, RAD51B, RAD51C, RAD51D, RAD54B, RAD54L, RAD54L2, RAD9A, RAF1, RAG1, RALA, RALB, RALBP1, RALGAPA1, RALGAPA2, RALGAPB, RALGDS, RALGPS1, RALGPS2, RAMAC, RAN, RANBP1, RANBP10, RANBP2, RANGAP1, RANGRF
RAP1A, RAP1B, RAP1BL, RAP1GAP, RAP1GAP2, RAP1GDS1, RAP2A, RAP2B, RAP2C, RAPGEF1, RAPGEF2, RAPGEF3, RAPGEF4, RAPGEF5, RAPGEF6, RAPGEFL1, RARRES1, RARS1, RARS2, RASA1, RASA2, RASA3, RASA4, RASA4B, RASAL1, RASAL2, RASAL3, RASD1, RASD2, RASEF, RASGEF1A, RASGEF1B, RASGEF1C, RASGRF1, RASGRF2, RASGRP1, RASGRP2, RASGRP3, RASGRP4, RASIP1, RASL10A, RASL10B, RASL11A, RASL11B, RASL12, RASSF2, RB1, RBBP4, RBBP6, RBBP8
RBBP9, RBCK1, RBKS, RBL1, RBL2, RBP3, RBX1, RC3H1, RC3H2, RCAN1, RCAN2, RCAN3, RCBTB2, RCC1, RCC1L, RCC2, RCE1, RCHY1, RCL1, RCN3, RCVRN, RD3, RDH10, RDH11, RDH12, RDH13, RDH14, RDH16, RDH5, RDH8, RECK, RECQL, RECQL4, RECQL5, RELN, REM1, REM2, REN, RENBP, RERG, RERGL, RET, RETSAT, REV1, REV3L, REXO1, REXO1L1P, REXO2, REXO4, REXO5
RFC1, RFC2, RFC3, RFC4, RFC5, RFFL, RFK, RFNG, RFPL1, RFPL2, RFPL3, RFPL4A, RFPL4AL1, RFPL4B, RFWD3, RGCC, RGL1, RGL2, RGL3, RGL4, RGN, RGP1, RGPD1, RGPD2, RGPD3, RGPD4, RGPD6, RGPD8, RGS1, RGS10, RGS11, RGS12, RGS13, RGS14, RGS16, RGS17, RGS18, RGS19, RGS2, RGS20, RGS21, RGS3, RGS4, RGS5, RGS6, RGS7, RGS8, RGS9, RHBDD1, RHBDD2
RHBDD3, RHBDF1, RHBDF2, RHBDL1, RHBDL2, RHBDL3, RHEB, RHEBL1, RHOA, RHOB, RHOBTB1, RHOBTB2, RHOBTB3, RHOC, RHOD, RHOF, RHOG, RHOH, RHOJ, RHOQ, RHOT1, RHOT2, RHOU, RHOV, RIC1, RIC8A, RIC8B, RICTOR, RIDA, RIGI, RIMKLA, RIMKLB, RIMS1, RIN1, RIN2, RIN3, RING1, RINL, RIOK1, RIOK2, RIOK3, RIOX1, RIOX2, RIPK1, RIPK2, RIPK3, RIPK4, RIPOR2, RIT1, RIT2
RLIG1, RLIM, RLN2, RMND5A, RMND5B, RNASE1, RNASE10, RNASE11, RNASE12, RNASE13, RNASE2, RNASE3, RNASE4, RNASE6, RNASE7, RNASE8, RNASE9, RNASEH1, RNASEH2A, RNASEK, RNASEL, RNASET2, RND1, RND2, RND3, RNF10, RNF103, RNF11, RNF111, RNF112, RNF113A, RNF114, RNF115, RNF121, RNF122, RNF123, RNF125, RNF126, RNF128, RNF13, RNF130, RNF133, RNF135, RNF138, RNF139, RNF14, RNF141, RNF144A, RNF144B, RNF145
RNF146, RNF148, RNF149, RNF150, RNF152, RNF157, RNF166, RNF167, RNF168, RNF169, RNF170, RNF175, RNF180, RNF181, RNF182, RNF183, RNF185, RNF186, RNF187, RNF19A, RNF19B, RNF2, RNF20, RNF208, RNF212, RNF212B, RNF213, RNF214, RNF215, RNF216, RNF217, RNF220, RNF223, RNF225, RNF227, RNF228, RNF25, RNF26, RNF31, RNF34, RNF38, RNF39, RNF4, RNF40, RNF41, RNF43, RNF44, RNF5, RNF6, RNF7
RNF8, RNFT1, RNFT2, RNGTT, RNH1, RNLS, RNMT, RNPEP, RNPEPL1, ROCK1, ROCK2, ROR1, ROR2, ROS1, RP2, RPAP1, RPAP2, RPE, RPE65, RPEL1, RPGR, RPIA, RPL11, RPL23, RPL37, RPL5, RPLP1, RPN1, RPN2, RPP14, RPP21, RPP25, RPP30, RPP38, RPP40, RPS15, RPS2, RPS20, RPS3, RPS6KA1, RPS6KA2, RPS6KA3, RPS6KA4, RPS6KA5, RPS6KA6, RPS6KB1, RPS6KB2, RPS6KC1, RPS6KL1, RPS7
RPTOR, RPUSD1, RPUSD2, RPUSD3, RPUSD4, RRAD, RRAGA, RRAGB, RRAGC, RRAGD, RRAS, RRAS2, RRM1, RRM2, RRM2B, RRP1B, RRP8, RSAD1, RSAD2, RSBN1, RSBN1L, RSF1, RSKR, RSPRY1, RSU1, RTCA, RTCB, RTEL1, RTKN, RTN4IP1, RTN4R, RTRAF, RUBCN, RUNDC3A, RUVBL1, RUVBL2, RXYLT1, RYK, S100A10, S100A12, SACM1L, SAE1, SAG, SAMD15, SAMD8, SAMHD1, SAMTOR, SAR1A, SAR1B, SARDH
SARM1, SARS1, SARS2, SASH1, SAT1, SAT2, SATL1, SAV1, SBF1, SBF2, SBK1, SBK2, SBK3, SC5D, SCCPDH, SCD, SCD5, SCG5, SCGB1A1, SCLY, SCO2, SCP2, SCPEP1, SCRIB, SCRN1, SCRN2, SCRN3, SCYL1, SCYL2, SCYL3, SDHA, SDHAF4, SDHB, SDHD, SDR16C5, SDR39U1, SDR42E1, SDR42E2, SDR9C7, SDS, SDSL, SEC11A, SEC11B, SEC11C, SEC23A, SEC23B, SEC23IP, SEC61B, SELENBP1, SELENOF
SELENOI, SELENOM, SELENON, SELENOO, SELENOT, SEMA4D, SEMG1, SEMG2, SENP1, SENP2, SENP3, SENP5, SENP6, SENP7, SENP8, SEPHS1, SEPHS2, SEPSECS, SEPTIN1, SEPTIN10, SEPTIN11, SEPTIN12, SEPTIN14, SEPTIN2, SEPTIN3, SEPTIN4, SEPTIN5, SEPTIN6, SEPTIN7, SEPTIN8, SEPTIN9, SERGEF, SERHL, SERHL2, SERINC1, SERINC2, SERPINA1, SERPINA10, SERPINA11, SERPINA12, SERPINA13P, SERPINA2, SERPINA3, SERPINA4, SERPINA5, SERPINA6, SERPINA7, SERPINA9, SERPINB1, SERPINB10
SERPINB11, SERPINB12, SERPINB13, SERPINB2, SERPINB3, SERPINB4, SERPINB5, SERPINB6, SERPINB7, SERPINB8, SERPINB9, SERPINC1, SERPIND1, SERPINE1, SERPINE2, SERPINE3, SERPINF1, SERPINF2, SERPING1, SERPINH1, SERPINI1, SERPINI2, SERTAD1, SESN1, SESN2, SESN3, SET, SETBP1, SETD1A, SETD1B, SETD2, SETD3, SETD4, SETD5, SETD6, SETD7, SETD9, SETDB1, SETDB2, SETMAR, SETX, SFN, SFRP1, SFRP2, SGK1, SGK2, SGK3, SGMS1, SGMS2, SGPL1
SGPP1, SGPP2, SGSH, SGSM1, SGSM2, SGSM3, SH2D3A, SH2D3C, SH3BGRL3, SH3BP1, SH3BP4, SH3BP5, SH3BP5L, SH3GLB1, SH3PXD2A, SH3PXD2B, SH3RF1, SH3RF2, SH3RF3, SHARPIN, SHH, SHMT1, SHMT2, SHOC1, SHOC2, SHPK, SHPRH, SI, SIAE, SIAH1, SIAH2, SIAH3, SIK1, SIK2, SIK3, SIMC1, SIPA1, SIPA1L1, SIPA1L2, SIPA1L3, SIRPA, SIRT1, SIRT2, SIRT3, SIRT4, SIRT5, SIRT6, SIRT7, SKI, SKIC2
SKP1, SLC25A42, SLC26A6, SLC27A1, SLC27A2, SLC27A3, SLC27A4, SLC27A5, SLC27A6, SLC38A9, SLC39A10, SLCO1B3, SLCO1B3-SLCO1B7, SLCO1B7, SLFN11, SLFN12, SLFN12L, SLFN13, SLFN14, SLFN5, SLIT2, SLK, SLN, SLPI, SLU7, SLX1B, SLX4, SMAP1, SMAP2, SMARCA1, SMARCA2, SMARCA4, SMARCA5, SMARCAD1, SMARCAL1, SMARCE1, SMC1A, SMC1B, SMC2, SMC3, SMC4, SMC5, SMC6, SMCHD1, SMCR8, SMG1, SMG6, SMG8, SMO, SMOX
SMPD1, SMPD2, SMPD3, SMPD4, SMPDL3A, SMPDL3B, SMR3A, SMR3B, SMS, SMUG1, SMURF1, SMURF2, SMYD1, SMYD2, SMYD3, SMYD4, SMYD5, SNCA, SNCB, SND1, SNF8, SNRK, SNRNP200, SNX13, SNX18, SNX6, SNX9, SOAT1, SOAT2, SOCS1, SOCS3, SOCS4, SOCS5, SOD1, SOD2, SOD3, SORD, SORL1, SOS1, SOS2, SOSTDC1, SPACA3, SPACA5B, SPAG1, SPAM1, SPAST, SPATA13, SPDYA, SPEG, SPEGNB
SPG7, SPHK1, SPHK2, SPINDOC, SPINK1, SPINK13, SPINK14, SPINK2, SPINK4, SPINK5, SPINK6, SPINK7, SPINK8, SPINK9, SPINT1, SPINT2, SPINT3, SPINT4, SPO11, SPOCK1, SPOCK2, SPOCK3, SPOUT1, SPP2, SPPL2A, SPPL2B, SPPL2C, SPPL3, SPR, SPRED1, SPRED2, SPRTN, SPRY2, SPRY4, SPTLC1, SPTLC2, SPTLC3, SPTSSA, SPTSSB, SQLE, SQOR, SRC, SRCAP, SRCIN1, SRD5A1, SRD5A2, SRD5A3, SREBF2, SRGAP1, SRGAP2
SRGAP2B, SRGAP2C, SRGAP3, SRM, SRMS, SRP54, SRPK1, SRPK2, SRPK3, SRPRA, SRR, SRXN1, SSBP1, SSH1, SSH2, SSH3, SSPOP, SSU72, SSU72L1, SSU72L2, SSU72L3, SSU72L4, SSU72L5, SSU72L6, ST14, ST20, ST3GAL1, ST3GAL2, ST3GAL3, ST3GAL4, ST3GAL5, ST3GAL6, ST6GAL1, ST6GAL2, ST6GALNAC1, ST6GALNAC2, ST6GALNAC3, ST6GALNAC4, ST6GALNAC5, ST6GALNAC6, ST8SIA1, ST8SIA2, ST8SIA3, ST8SIA4, ST8SIA5, ST8SIA6, STAB1, STAB2, STAMBP, STAMBPL1
STAP1, STARD13, STARD8, STARD9, STEAP1, STEAP2, STEAP3, STEAP4, STIM1, STK10, STK11, STK16, STK17A, STK17B, STK24, STK25, STK26, STK3, STK31, STK32A, STK32B, STK32C, STK33, STK35, STK36, STK38, STK38L, STK39, STK4, STK40, STKLD1, STMN1, STOX1, STRADA, STRADB, STRIT1, STS, STT3A, STT3B, STUB1, STX4, STXBP5, STXBP5L, STYK1, STYX, STYXL1, STYXL2, SUCLA2, SUCLG1, SUCLG2
SUDS3, SUGCT, SULF1, SULF2, SULT1A1, SULT1A2, SULT1A3, SULT1A4, SULT1B1, SULT1C2, SULT1C3, SULT1C4, SULT1E1, SULT2A1, SULT2B1, SULT4A1, SULT6B1, SUMF1, SUMO2, SUOX, SUPV3L1, SUV39H1, SUV39H2, SUZ12, SVBP, SWAP70, SWSAP1, SYAP1, SYDE1, SYDE2, SYK, SYNGAP1, SYNJ1, SYNJ2, SYVN1, SZT2, TAB1, TAB2, TADA2A, TAF1, TAF10, TAF1L, TAF7, TAF9, TAFAZZIN, TAGAP, TALDO1, TAMM41, TANK, TAOK1
TAOK2, TAOK3, TAP1, TAP2, TARBP1, TARBP2, TARS1, TARS2, TARS3, TASP1, TAT, TATDN1, TATDN2, TATDN3, TBC1D1, TBC1D10A, TBC1D10B, TBC1D10C, TBC1D12, TBC1D13, TBC1D14, TBC1D15, TBC1D16, TBC1D17, TBC1D19, TBC1D2, TBC1D20, TBC1D21, TBC1D22A, TBC1D22B, TBC1D24, TBC1D25, TBC1D26, TBC1D2B, TBC1D3, TBC1D30, TBC1D3B, TBC1D3C, TBC1D3D, TBC1D3E, TBC1D3F, TBC1D3G, TBC1D3H, TBC1D3I, TBC1D3K, TBC1D3L, TBC1D4, TBC1D5, TBC1D7, TBC1D8
TBC1D8B, TBC1D9, TBC1D9B, TBCC, TBCD, TBCK, TBK1, TBXA2R, TBXAS1, TCIM, TCL1A, TCL1B, TCP1, TDG, TDO2, TDP1, TDP2, TDRD12, TDRD9, TEC, TECR, TECRL, TEFM, TEK, TEN1, TENM1, TENT2, TENT4A, TENT4B, TENT5A, TENT5B, TENT5C, TENT5D, TEP1, TERF1, TERF2, TERT, TESC, TESK1, TESK2, TET1, TET2, TET3, TEX14, TFAP4, TFB1M, TFB2M, TFPI, TFPI2, TGDS
TGFA, TGFB1, TGFBR1, TGFBR2, TGFBR3, TGFBR3L, TGM1, TGM2, TGM3, TGM4, TGM5, TGM6, TGM7, TGS1, TH, THADA, THAP4, THAP9, THBS1, THEM4, THEM5, THG1L, THNSL2, THOP1, THSD4, THTPA, THUMPD2, THUMPD3, THY1, TIAM1, TIAM2, TIE1, TIFAB, TIGAR, TIMELESS, TIMM50, TIMP1, TIMP2, TIMP3, TIMP4, TINAG, TINAGL1, TIPARP, TIPRL, TJP2, TK1, TK2, TKFC, TKT, TKTL1
TKTL2, TLCD3B, TLK1, TLK2, TLL1, TLL2, TLR1, TLR10, TLR2, TLR3, TLR4, TLR6, TM7SF2, TMBIM1, TMBIM6, TMED2, TMEM129, TMEM260, TMEM59, TMEM62, TMEM68, TMEM86A, TMEM86B, TMIGD3, TMLHE, TMPPE, TMPRSS11A, TMPRSS11B, TMPRSS11D, TMPRSS11E, TMPRSS11F, TMPRSS12, TMPRSS13, TMPRSS15, TMPRSS2, TMPRSS3, TMPRSS4, TMPRSS5, TMPRSS6, TMPRSS7, TMPRSS9, TMSB4X, TMT1A, TMT1B, TMTC1, TMTC2, TMTC3, TMTC4, TMX1, TMX2
TMX3, TMX4, TNF, TNFAIP1, TNFAIP3, TNFAIP6, TNFAIP8, TNFRSF10A, TNFRSF10B, TNFSF14, TNFSF15, TNIK, TNK1, TNK2, TNKS, TNKS1BP1, TNKS2, TNNI3K, TNS1, TNS2, TNS3, TOE1, TOM1L1, TOMT, TOP1, TOP1MT, TOP2A, TOP2B, TOP3A, TOP3B, TOPBP1, TOPORS, TOR1A, TOR1B, TOR2A, TOR3A, TOR4A, TP53, TP53BP1, TP53I3, TP53RK, TPD52L1, TPGS1, TPH1, TPH2, TPI1, TPK1, TPMT, TPO, TPP1
TPP2, TPPP, TPRN, TPSAB1, TPSB2, TPSD1, TPSG1, TPST1, TPST2, TPTE, TPTE2, TPX2, TRABD2A, TRABD2B, TRAF2, TRAF3, TRAF3IP2, TRAF4, TRAF5, TRAF6, TRAF7, TRAIP, TRAP1, TRDMT1, TREH, TREM2, TREX1, TREX2, TRHDE, TRIB1, TRIB2, TRIB3, TRIM10, TRIM11, TRIM13, TRIM14, TRIM15, TRIM16, TRIM17, TRIM2, TRIM21, TRIM22, TRIM23, TRIM24, TRIM25, TRIM26, TRIM27, TRIM28, TRIM3, TRIM31
TRIM32, TRIM33, TRIM34, TRIM35, TRIM36, TRIM37, TRIM38, TRIM39, TRIM4, TRIM40, TRIM41, TRIM42, TRIM43, TRIM43B, TRIM44, TRIM45, TRIM47, TRIM48, TRIM49, TRIM49B, TRIM49C, TRIM49D2, TRIM5, TRIM50, TRIM51, TRIM51G, TRIM52, TRIM54, TRIM55, TRIM56, TRIM58, TRIM59, TRIM6, TRIM60, TRIM61, TRIM62, TRIM63, TRIM64, TRIM64B, TRIM64C, TRIM65, TRIM68, TRIM69, TRIM7, TRIM71, TRIM72, TRIM73, TRIM74, TRIM75, TRIM77
TRIM8, TRIM9, TRIML1, TRIML2, TRIO, TRIP12, TRIP13, TRIR, TRIT1, TRMO, TRMT1, TRMT10A, TRMT10B, TRMT10C, TRMT11, TRMT112, TRMT12, TRMT13, TRMT1L, TRMT2A, TRMT2B, TRMT44, TRMT5, TRMT61A, TRMT61B, TRMT9B, TRMU, TRNT1, TRPM2, TRPM6, TRPM7, TRPT1, TRRAP, TRUB1, TRUB2, TSC1, TSC2, TSEN2, TSEN34, TSG101, TSN, TSNAX, TSPYL2, TSR1, TSR3, TSSK1B, TSSK2, TSSK3, TSSK4, TSSK6
TST, TSTD1, TTBK1, TTBK2, TTC3, TTF2, TTK, TTL, TTLL1, TTLL10, TTLL11, TTLL12, TTLL13, TTLL2, TTLL3, TTLL4, TTLL5, TTLL6, TTLL7, TTLL8, TTLL9, TTN, TUBA1A, TUBA1B, TUBA1C, TUBA3C, TUBA3D, TUBA3E, TUBA4A, TUBA4B, TUBA8, TUBAL3, TUBB, TUBB1, TUBB2A, TUBB2B, TUBB3, TUBB4A, TUBB4B, TUBB6, TUBB8, TUBB8B, TUFM, TUT1, TUT4, TUT7, TWF1, TWNK, TXK, TXN
TXN2, TXNDC12, TXNDC17, TXNDC2, TXNDC5, TXNDC8, TXNIP, TXNL1, TXNRD1, TXNRD2, TXNRD3, TYK2, TYMP, TYMS, TYR, TYRO3, TYRP1, TYSND1, TYW1, TYW1B, TYW3, TYW5, UAP1, UAP1L1, UBA1, UBA2, UBA3, UBA5, UBA6, UBA7, UBAC2, UBASH3B, UBE2A, UBE2B, UBE2C, UBE2D1, UBE2D2, UBE2D3, UBE2D4, UBE2E1, UBE2E2, UBE2E3, UBE2F, UBE2G1, UBE2G2, UBE2H, UBE2I, UBE2J1, UBE2J2, UBE2K
UBE2L3, UBE2L5, UBE2L6, UBE2M, UBE2N, UBE2NL, UBE2O, UBE2Q1, UBE2Q2, UBE2QL1, UBE2R2, UBE2S, UBE2T, UBE2U, UBE2V1, UBE2W, UBE2Z, UBE3A, UBE3B, UBE3C, UBE3D, UBE4A, UBE4B, UBIAD1, UBL4A, UBLCP1, UBOX5, UBR1, UBR2, UBR3, UBR4, UBR5, UBR7, UCHL1, UCHL3, UCHL5, UCK1, UCK2, UCKL1, UCN, UEVLD, UFC1, UFD1, UFL1, UFSP1, UFSP2, UGCG, UGDH, UGGT1, UGGT2
UGP2, UGT1A1, UGT1A10, UGT1A3, UGT1A4, UGT1A5, UGT1A6, UGT1A7, UGT1A8, UGT1A9, UGT2A1, UGT2A2, UGT2A3, UGT2B10, UGT2B11, UGT2B15, UGT2B17, UGT2B28, UGT2B4, UGT2B7, UGT3A1, UGT3A2, UGT8, UHMK1, UHRF1, UHRF2, ULK1, ULK2, ULK3, ULK4, UMODL1, UMPS, UNC119, UNC5CL, UNG, UNKL, UPB1, UPF1, UPP1, UPP2, UPRT, UQCRC2, UQCRFS1, UQCRFS1P1, URAD, URI1, UROC1, UROD, USB1, USP1
USP10, USP11, USP12, USP13, USP14, USP15, USP16, USP17L1, USP17L10, USP17L11, USP17L12, USP17L13, USP17L15, USP17L17, USP17L18, USP17L19, USP17L2, USP17L20, USP17L21, USP17L22, USP17L23, USP17L24, USP17L3, USP17L4, USP17L5, USP17L6P, USP17L7, USP17L8, USP18, USP19, USP2, USP20, USP21, USP22, USP24, USP25, USP26, USP27X, USP28, USP29, USP3, USP30, USP31, USP32, USP33, USP34, USP35, USP36, USP37, USP38
USP39, USP4, USP40, USP42, USP43, USP44, USP45, USP46, USP47, USP48, USP49, USP5, USP50, USP51, USP53, USP54, USP6, USP6NL, USP7, USP8, USP9X, USP9Y, USPL1, UST, UTY, UVRAG, UVSSA, UXS1, VARS1, VARS2, VASH1, VASH2, VAT1, VAT1L, VAV1, VAV2, VAV3, VCAM1, VCAN, VCP, VCPIP1, VCPKMT, VEGFA, VHL, VIL1, VKORC1, VKORC1L1, VNN1, VNN2, VPS11
VPS18, VPS25, VPS4A, VPS4B, VPS9D1, VRK1, VRK2, VRK3, VSIR, VWA8, WAPL, WARS1, WARS2, WAS, WASHC1, WASL, WDR20, WDR24, WDR4, WDR41, WDR48, WDR5, WDR6, WDR81, WDR91, WDSUB1, WDTC1, WEE1, WEE2, WFDC1, WFDC10A, WFDC10B, WFDC11, WFDC12, WFDC13, WFDC2, WFDC3, WFDC5, WFDC8, WFDC9, WFIKKN1, WFIKKN2, WHR1, WNK1, WNK2, WNK3, WNK4, WNT11, WNT5A, WRN
WRNIP1, WSB1, WSCD1, WSCD2, WWOX, WWP1, WWP2, XDH, XIAP, XPNPEP1, XPNPEP2, XPNPEP3, XRCC1, XRCC2, XRCC3, XRCC4, XRCC5, XRCC6, XRN1, XRN2, XXYLT1, XYLB, XYLT1, XYLT2, YARS1, YARS2, YBEY, YDJC, YES1, YJEFN3, YKT6, YME1L1, YOD1, YRDC, YTHDC2, YWHAB, YWHAE, YWHAG, ZAP70, ZBED1, ZBP1, ZC3H12A, ZC3H12B, ZC3H12C, ZC3H12D, ZC3H15, ZC3HAV1, ZCCHC4, ZDHHC1, ZDHHC11
ZDHHC11B, ZDHHC12, ZDHHC13, ZDHHC14, ZDHHC15, ZDHHC16, ZDHHC17, ZDHHC18, ZDHHC19, ZDHHC2, ZDHHC20, ZDHHC21, ZDHHC22, ZDHHC23, ZDHHC24, ZDHHC3, ZDHHC4, ZDHHC5, ZDHHC6, ZDHHC7, ZDHHC8, ZDHHC9, ZEB2, ZFP36, ZFP91, ZFYVE28, ZGPAT, ZGRF1, ZMIZ1, ZMIZ2, ZMPSTE24, ZNF16, ZNF451, ZNF598, ZNF622, ZNF738, ZNFX1, ZNG1A, ZNG1B, ZNG1C, ZNG1E, ZNG1F, ZNRF1, ZNRF2, ZNRF3, ZNRF4, ZRANB1, ZRANB3, ZSWIM2, ZUP1

Category: enzyme (part 2 of 2)